LFNG
Type: protein
Organism: Homo sapiens
Identifier: Q8NES3
Protein name: Beta-1,3-N-acetylglucosaminyltransferase lunatic fringe

Curated causal relations that act on it:
1. NOTCH (protein family: NOTCH1, NOTCH2, NOTCH4, NOTCH3) increases the expression of LFNG by transcriptional regulation (indirect).
  Evidence (PMID 22298955; Homo sapiens): Notch signal transduction pathway genes, lfng, hey1, and hes1, are differen-tially regulated by bmp-2 and tgf-beta.
2. NOTCH1 (Neurogenic locus notch homolog protein 1) increases the expression of LFNG by transcriptional regulation (indirect).
  Evidence (PMID 15207708; Mus musculus, C2C12 cell): Notch signal transduction pathway genes, lfng, hey1, and hes1, are differen-tially regulated by bmp-2 and tgf-beta.
  Evidence (PMID 22298955; Homo sapiens): Notch signal transduction pathway genes, lfng, hey1, and hes1, are differen-tially regulated by bmp-2 and tgf-beta.